Text mining of the figure suggests these Homo sapiens genes: MT-CO1, MT-CO2, LTA, LTB, PGD, PGF
Text mining of the figure suggests these Mus musculus genes: mt-Co1, mt-Co2, Lta, Ltb, Pgd, Pgf

Caption: Schematics of the eicosanoids synthesis pathway for the production of prostanoids (Prostaglandins—PGs, Prostacyclin and Thromboxanes—TXs), Leukotrienes (LTs) and resolving mediators including D- and E-series resolvins (Rvs), protectins and maresins. The boxes depicted with bold borders illustrate the eicosanoids produced by fungi.
Paper: Complex and Controversial Roles of Eicosanoids in Fungal Pathogenesis. Susana Ruiz Mendoza, et al. J Fungi (Basel). 2021 Apr;7(4):254. PMC8065571, F1
Pathway figure: Schematics of the eicosanoids synthesis pathway for the production of prostanoids (Prostaglandins—PGs, Prostacyclin and Thromboxanes—TXs), Leukotrienes (LTs) and resolving mediators including D- and E-series resolvins (Rvs), protectins and maresins
